Organism: Herpetosiphon aurantiacus ATCC 23779
Source: RegPrecise 3
Regulator type: Transcription factor
Regulation mode: repressor
Size: 13 genes in 10 operons
Method: comparative genomics reconstruction; positions are relative to the first gene's start codon

Regulated operons:
Operon mutS
  Site: TAGCACAGATGTTCAA at -82 (score 4.5)
  mutS (Haur_4078): DNA mismatch repair protein MutS
Operon polA
  Site: ATGAACAAATGTTCGA at -92 (score 4)
  polA (Haur_0069): DNA polymerase I (EC 2.7.7.7)
Operon sbcC
  Site: TAGCAAATTTGTACGC at -35 (score 4.3)
  sbcC (Haur_3179): Exonuclease SbcC
Operon recA-recX
  Site: ACGAACAAGTGTGCTA at -91 (score 4.7)
  recA (Haur_4194): Recombinase A
  recX (Haur_4193): Regulatory protein RecX
Operon Haur_4111-ssb
  Site: TAGAATATATGTTCTA at -8 (score 4.7)
  Haur_4111: Hypothetical protein
  ssb (Haur_4110): Single-stranded DNA-binding protein
Operon mutL
  Site: TAGCTCATTTATGCTA at -76 (score 4.3)
  mutL (Haur_2999): DNA mismatch repair protein MutL
Operon Cagg_3684-gyrB
  Site: TCGAAAATTTGTGCTA at -166 (score 4.9)
  Cagg_3684 (Haur_4373): Conserved hypothetical protein
  gyrB (Haur_4372): DNA gyrase subunit B (EC 5.99.1.3)
Operon ruvB
  Site: GCGACCGTCTGTGCTA at -37 (score 4)
  ruvB (Haur_2295): Holliday junction DNA helicase RuvB
Operon ftsK
  Site: TCGACCGTGTGTGCTA at -73 (score 4.4)
  ftsK (Haur_4844): Cell division protein FtsK
Operon parB
  Site: CAGAATAGGTGTGCTA at -58 (score 4)
  parB (Haur_3186): Chromosome partitioning protein ParB

Regulon: LexA regulon
Biological process: SOS response
Effector: DNA damage
Regulator family: LexA
Regulator locus tag: Haur_0151
Regulog: LexA - Chloroflexia
